PRKDC: pathway-derived functional interactions
Reactome functional interaction network. Organism: Homo sapiens.

PRKDC acts on [activation] AKT1, IRF3, TBK1.
PRKDC acts on and is acted on by [catalysis, same complex, shared input] RPS27A, UBA52, UBB, UBC, UBE2L3.
PRKDC acts on and is inhibited (-) by [activation, inhibition] NLRC3, TREX1.
PRKDC is acted on by [expression control] E2F1, E2F4, ELF1.
PRKDC is functionally linked, without direction, to [same complex, shared input] APLF, APTX, BARD1, DCLRE1C, DNTT, LIG4, NHEJ1, PNKP, POLL, POLM, RNF144A, TP53, XRCC4, XRCC5, XRCC6.
PRKDC is functionally linked, without direction, to [same reaction] AR, DDX41, IFI16, MRE11, STING1.